EB-47
Homo sapiens, Comparative Toxicogenomics Database, MeSH C000654825

Interactions in context:
- EB-47 inhibits the reaction [lipopolysaccharide, E coli O55-B5 results in increased secretion of HMGB1 protein] (PMID 25517228)
